CellML model, repository ModelEngineering/ExplorerSB: Modelling the Electrophysiological Endothelial Cell Response to Bradykinin

Publication: PMID 12851795

This CellML model runs in OpenCell and COR but does not relicate the published results. There are unit inconsistencies which need fixing. Also in the absence of published initial conditions/parameter values for Cai, IP3 and C, arbitary values were used. Further, there is no defining equation or paramter value for PoSKCa (the probability of the SK_Ca channel being open).
ABSTRACT: The goal of the present study is to construct a biophysical model of the coronary artery endothelial cell response to bradykinin. This model takes into account intracellular Ca2+ dynamics, membrane potential, a non-selective cation channel, and two Ca(2+)-dependent K+ channels, as well as intra- and extracellular Ca2+ sources. The model reproduces the experimental data available, and predicts certain quantities which would be hard to obtain experimentally, like the individual K+ channel currents when the membrane potential is allowed to freely evolve, the implication of epoxyeicosatrienoic acids (EETs), and the total K+ released during stimulation. The main results are: (1) the large-conductance K+ channel participates only very little in the overall response; (2) EETs are required in order to explain the experimental current-potential relationships, but are not an essential component of the bradykinin response; and (3) the total K+ released during stimulation gives rise to a concentration in the intercellular space which is of millimolar order. This concentration change is compatible with the hypothesis that K+ contributes to the endothelium-derived hyperpolarizing factor phenomenon.
The original paper reference is cited below:
Modelling the electrophysiological endothelial cell response to bradykinin, Alexander Schuster, Jean-Louis Beny, and Jean-Jacques Meister, 2003, European Biophysics Journal, 32, 370-380. PubMed ID: 12851795

Component membrane
  values: Vm = -31.1 millivolt, C = 1 picoF
  d(Vm)/dtime = (-1 / C) * (i_K + i_R)
Component IP3
  values: IP3 = 1 nanomolar, m3IP3 = 4, m4IP3 = 55, kIP3 = 0.1733 first order rate constant, A = 0.211
  d(IP3)/dtime = A * (1 + tanh((m3IP3 - time) / m4IP3)) - kIP3 * IP3
Component Ca
  values: Ca = 50 nanomolar, m3SR = 1.1, m4SR = 0.3, m3PMCA = -6.19, m4PMCA = 0.39, kSR_rel = 180 flux, kPMCA = 0.679 flux
  d(Ca)/dtime = kSR_rel / 2 * (1 + tanh((IP3 - m3SR) / m4SR)) - kPMCA / 2 * (1 + tanh((log10(Ca) - m3PMCA) / m4PMCA))
Component Jcat
  values: ECa = 50 millivolt, Gcat = 0.66 nanomolar per millivolt second, m3cat = -6.18, m4cat = 0.37
  Jcat = Gcat * (ECa - Vm) * 0.5 * (1 + tanh((log10(Ca) - m3cat) / m4cat))
Component potassium_current
  values: Gtot = 6927 picoS, PoSKCa = 0.5, E_K = -80 millivolt, a = 53.3, b = -80.8, c = -6.4, m3 = 0.00132, m4 = 0.3
  i_K = Gtot * (Vm - E_K) * (0.4 * PoBKCa + 0.6 * PoSKCa)
  PoBKCa = 0.5 * (1 + tanh(((log10(Ca) - c) * (Vm - b) - a) / (m3 * (Vm + a * (log10(Ca) - c) - b)^2 + m4)))
Component repolarising_current
  values: GR = 955 picoS, Vrest = -31.1 millivolt
  i_R = GR * (Vm - Vrest)